KDM6A (Homo sapiens): relations recorded in Comparative Toxicogenomics Database
Gene-to-gene relations here were derived automatically, often by joining two papers through a shared chemical. They need not mean that one gene acts on the other.

KDM6A has its expression controlled by PIK3CA [PMID 20453058].
KDM6A is affected by Aflatoxin B2 alpha [PMID 30157460]; CH-223191 [PMID 28655636]; N(alpha)-methyl-L-tryptophan [PMID 31054353]; S-(1,2-dichlorovinyl)-L-cysteine [PMID 35811015]; Silver [PMID 26014281]; aflatoxin B1 [PMID 30157460]; all-trans-retinoic acid [PMID 17185360, 17428788, 17761849, 17851529, 24174538, 25913784 and 1 more]; aristolochic acid A [PMID 33212167]; benzo[a]pyrene [PMID 30157460]; benzo[a]pyrene diol epoxide I [PMID 19150397]; berberine [PMID 27311644]; cobalt dichloride [PMID 19376846]; copper(II) sulfate [PMID 19549813]; crocidolite asbestos [PMID 18687144]; cyclosporin A [PMID 20106945, 25562108]; dioxygen [PMID 25351418]; doxorubicin [PMID 29803840]; ethyl methanesulfonate [PMID 23649840]; formaldehyde [PMID 20655997, 23649840]; geldanamycin [PMID 26705709]; gold molecular entity [PMID 34973136]; hydroquinone [PMID 31256213]; leflunomide [PMID 28988120]; lipopolysaccharide [PMID 35811015]; methyl methanesulfonate [PMID 23649840].
KDM6A is affected by methylmercury chloride [PMID 26272509, 28001369]; naphthoquinone [PMID 23811387]; phenylmercury acetate [PMID 26272509]; sodium arsenite [PMID 34032870]; testosterone [PMID 33359661]; testosterone enanthate [PMID 17440010]; thimerosal [PMID 27188386]; trichostatin A [PMID 24935251, 26272509]; triclosan [PMID 30510588]; tris(2-butoxyethyl) phosphate [PMID 29024780]; valproic acid [PMID 25979313]; vorinostat [PMID 27188386].
KDM6A is in a complex with DICER1.